Caption: A detailed schematic of the carotenoid biosynthetic pathway as related to flower pigmentation in the four different cultivars of P. vulgaris. Enzyme names and expression patterns are listed at each step. The expression level of each gene in each sample was averaged from three biological replicates of transcriptome sequencing. The color scale represents log2-transformed fold change values. Black indicates no change, green indicates downregulation, and red indicates upregulation. WL, HL, BS, and BO represent “White Lover,” “Huang Li,” “Beautiful Scenery,” and “Blue Onstar,” respectively.
Paper: Characterization of Metabolites and Transcripts Involved in Flower Pigmentation in Primula vulgaris. Long Li, et al. Front Plant Sci. 2020;11:572517. PMC7714730, F7
Pathway figure: Detailed schematic of the carotenoid biosynthetic pathway as related to flower pigmentation in the four different cultivars of P
